MRE11
Type: protein
Organism: Homo sapiens
Identifier: P49959
Protein name: Double-strand break repair protein MRE11

Curated causal relations that act on it:
- RAD50 (DNA repair protein RAD50) up-regulates MRE11 by binding.
  Evidence (PMID 17713585; Homo sapiens): To organize the mrn complex, the mre11 exonuclease directly binds nbs1, dna, and rad50.
- RPA2 (Replication protein A 32 kDa subunit) up-regulates MRE11 by binding.
  Evidence (PMID 19586055; Homo sapiens): The response to replication stress requires the recruitment of rpa and the mre11-rad50-nbs1 (mrn) complex.
- UBQLN4 (Ubiquilin-4) up-regulates the activity of MRE11 by binding.
  Evidence (PMID 30612738; Homo sapiens, U2-OS cell): These data suggest that MRE11 is one of probably many UBQLN4 interaction partners. >Particularly HRR is dependent on ATM activity (Dietlein et al., 2014). Here, we showed that UBQLN4 is an ATM substrate and that DSB sealing is markedly impaired in UBQLN4-depleted cells. HRR depends on a 5′-3′ DSB end resection, which is initiated by the MRE11 nuclease
- WDCP (WD repeat and coiled-coil-containing protein) up-regulates the activity of MRE11 by binding.
  Evidence (PMID 30297404; Homo sapiens, HEK-293 cell): PLK1 Phosphorylates MMAP to Promote Its Interaction with KIF2A and MRE11.
- ATM (Serine-protein kinase ATM) up-regulates MRE11 by phosphorylation at Ser264 (EQQLFYIsQPGSSVV).
  Evidence (PMID 10608806; Homo sapiens): In this report, we showed that atm phosphorylates a p95 peptide (ser-343) and a mre11 peptide (ser-264) in vitro, suggesting that atm may regulate the function of p95?Mre11? Rad50 repair complex in response to dna damage.
- CSNK2A1 (Casein kinase II subunit alpha) up-regulates the activity of MRE11 by phosphorylation at Ser561 (MANDSDDsISAATNK), Ser689 (KGVDFESsEDDDDDP), Ser688 (SKGVDFEsSEDDDDD), Ser558 (AEQMANDsDDSISAA).
  Evidence (PMID 28436950; in vitro): Here we show that MRE11 directly interacts with PIH1D1, a subunit of heat-shock protein 90 cochaperone R2TP complex, which is required for the assembly of large protein complexes, such as RNA polymerase II, small nucleolar ribonucleoproteins and mammalian target of rapamycin complex 1. The MRE11-PIH1D1 interaction is dependent on casein kinase 2 (CK2) phosphorylation of two acidic sequences within the MRE11 C terminus containing serines 558/561 and 688/689.
- PARP1 (Poly [ADP-ribose] polymerase 1) up-regulates the activity of MRE11 by relocalization.
  Evidence (PMID 19629035; Homo sapiens): PARP1 collaborates with Mre11 to promote replication fork restart after release from replication blocks, most likely by recruiting Mre11 to the replication fork to promote resection of DNA.
- PLK1 (Serine/threonine-protein kinase PLK1) down-regulates the activity of MRE11 by phosphorylation at Ser649 (EVIEVDEsDVEEDIF).
  Evidence (PMID 28512243; Homo sapiens, U2-OS cell): Plk1 phosphorylates Mre11 at S649.Mre11 phosphorylation at S649/S688 inhibits its binding to dsDNA and antagonizes the ATM signaling.
- RPS6KA2 (Ribosomal protein S6 kinase alpha-2) down-regulates the activity of MRE11 by phosphorylation at Ser676 (TSSSKIMsQSQVSKG).
  Evidence (PMID 24297933; Homo sapiens): Rsk can phosphorylate the Mre11 protein directly at S676 both in vitro and in intact cells and thereby can inhibit the binding of Mre11 to DNA with DSBs. ribosomal s6 kinase can phosphorylate the Mre11 protein directly at S676 both in vitro and in intact cells and thereby can inhibit the binding of Mre11 to DNA with double-stranded breaks.
- RPS6KB1 (Ribosomal protein S6 kinase beta-1) destabilizes MRE11 by phosphorylation at Thr597 (SQRGRADtGLETSTR).
  Evidence (PMID 28967905; in vitro): MRE11 is highly unstable in PTEN-deficient cells but stability can be significantly restored by inhibiting mTORC1 or p70S6 kinase (p70S6K), downstream kinases whose activities are stimulated by AKT, or by mutating a residue in MRE11 that we show is phosphorylated by p70S6K in vitro.